Climate Change on the Immune System: A Narrative Review
Effects of Climate Change on the Immune System: A Narrative Review. Luisa Imberti, et al. Health Sci Rep. 2025 Apr;8(4). PMC12007019, F2

Heat stress increases the production of ROS activating the heat shock response pathway, resulting in the release of proinflammatory cytokines

Text mining of the figure suggests these Homo sapiens genes: TLR1, TLR2, TLR3, TLR4, TLR5, TLR6, TLR7, TLR8, TLR9, TLR10, IL6, MAPK1, MAPK3, MAPK11, MAPK12, MAPK13, MAPK14, MAPK8, MAPK9, MAPK10, AKT1, AKT2, AKT3, HSP90B2P, HSPA1A, HSPA4, HSP90AA1, HSP90B1, TRAP1, HSP90AB1, NIN, TNF, IL4, IL1B, IFNA1
